Enzalutamide Drug Metabolism (SMP0130793)

Organism: Homo sapiens
Category: Metabolite Pathway / Metabolic

Summary
Enzalutamide is a drug that is not metabolized by the human body as determined by current research and biotransformer analysis. Enzalutamide passes through the liver and is then excreted from the body mainly through the kidney.

Proteins
Solute carrier organic anion transporter family member 1B1 (SLCO1B1, Q9Y6L6)

Compounds and other labels in the diagram
Liver

References
PMID 29126136, PMID 10358072, PMID 10601278, PMID 10644574